Ortholog: SWI/SNF-related matrix-associated actin-dependent regulator of chromatin subfamily A member 1
KEGG ortholog K11727
Symbol: SMARCA1, SNF2L
EC: 5.6.2.-

## Pathways
ATP-dependent chromatin remodeling (map03082)

## Functional classification
KEGG Orthology (KO) > Brite Hierarchies > Protein families: genetic information processing > Chromosome and associated proteins
Chromosome and associated proteins > Eukaryotic type > Chromatin remodeling factors > NuRF complex
Chromosome and associated proteins > Eukaryotic type > Chromatin remodeling factors > CERF complex

## Genes in model organisms
Homo sapiens (human): SMARCA1
Mus musculus (house mouse): Smarca1
Rattus norvegicus (rat): Smarca1
Danio rerio (zebrafish): smarca1

## References
Lazzaro MA et al. The imitation switch protein SNF2L regulates steroidogenic acute regulatory protein expression during terminal differentiation of ovarian granulosa cells. Mol Endocrinol 20:2406-17 (2006) doi:10.1210/me.2005-0213
